Pentose phosphate pathway
Mus musculus pathway, WikiPathways WP63
This pathway was inferred from Homo sapiens pathway WP134(r30180)] with a 100% conversion rate.
Classified as: pentose phosphate pathway

Pentose phosphate, phosphogluconate, or hexose monophsphate pathway oxidizes glucose-6-phosphate to fructose-6-phosphate and glyceraldehyde-3-P. NADP+ is the electron acceptor. The pathways yields NADPH as well as 5, 4, and 7 carbon intermediaries for synthesis of nucleotides.

Interactions (the order is not curated; it follows the arrows of the diagram):
1. Glucose-6-Phosphate -> 6-Phosphonoglucono-delta-lactone (stimulated by G6pdx)
2. 6-Phosphonoglucono-delta-lactone -> 6-Phosphogluconate (stimulated by Pgls)
3. 6-Phosphogluconate -> Ribulose-5-Phosphate (stimulated by Pgd)
4. Ribulose-5-Phosphate -> D-Ribose-5-Phosphate (stimulated by Rpia)
5. Ribulose-5-Phosphate -> Xylulose-5-Phosphate (stimulated by Rpe)
6. D-Ribose-5-Phosphate -> Nucleotide Biosynthesis (dashed line)
7. D-Ribose-5-Phosphate is linked to Tkt
8. Tkt -> + (Sedoheptulose-7-Phosphate, Glyceraldehyde-3-phosphate)
9. + (Sedoheptulose-7-Phosphate, Glyceraldehyde-3-phosphate) -> + (Erythrose-4-Phosphate, Fructose-6-Phosphate) (stimulated by Taldo1)
10. Xylulose-5-Phosphate is linked to Tkt
11. Tkt -> + (Fructose-6-Phosphate, Glyceraldehyde-3-phosphate)
12. + (Fructose-6-Phosphate, Glyceraldehyde-3-phosphate) -> [Glycolysis/Gluconeogenesis] (dashed line)
13. Fructose-6-Phosphate is linked to Tkt

Genes and proteins (7): G6pdx, Pgls, Rpe, Taldo1, Rpia, Tkt, Pgd

Metabolites: Sedoheptulose-7-Phosphate, Fructose-6-Phosphate, Xylulose-5-Phosphate, Glyceraldehyde-3-phosphate, D-Ribose-5-Phosphate, 6-Phosphogluconate, Erythrose-4-Phosphate, Ribulose-5-Phosphate, Glucose-6-Phosphate, 6-Phosphonoglucono-delta-lactone

Linked pathways: Glycolysis/Gluconeogenesis
Diagram labels: (Hexose Monophosphosphate Shunt; or Phosphogluconate Pathway)